Reaction: beta-D-glucoside glucohydrolase
KEGG reaction R10039

Equation:
Lotaustralin + H2O <=> (2R)-2-Hydroxy-2-methylbutanenitrile + beta-D-Glucose

Compounds:
* H2O (C00001, H2O)
* beta-D-Glucose (C00221, C6H12O6)
* Lotaustralin (C08334, C11H19NO6)
* (2R)-2-Hydroxy-2-methylbutanenitrile (C18796, C5H9NO)

Substrate-product pairs:
* Lotaustralin / (2R)-2-Hydroxy-2-methylbutanenitrile (RC00262)
* beta-D-Glucose / Lotaustralin (RC01248)

Pathways:
* Cyanoamino acid metabolism (map00460)

Enzymes:
* beta-glucosidase (EC 3.2.1.21)

Orthologs:
* beta-glucosidase (K01188): Arabidopsis BGLU11, BGLU40, BGLU1, BGLU4, BGLU5, BGLU6, BGLU21, BGLU22, ATA27, BGLU14, BGLU33, BGLU15, BGLU28, BGLU29, BGLU17, PEN2, BGLU25, PYK10, BGLU19, AT3G47050, BGLU27, BGLU16, DIN2, BGLU7, BGLU8, BGLU3, BGLU9, BGLU10, BGLU2, BGLU31, BGLU32, BGLU24, BGLU42, BGLU12, BGLU13, BGLU41
* beta-glucosidase (bglX, K05349): Arabidopsis AT3G47000, AT3G47010, AT3G47040, AT5G04885, AT5G20940, AT5G20950; E. coli bglX
* beta-glucosidase (bglB, K05350): human GBA3; Arabidopsis BGLU45, BGLU46, BGLU43, BGLU44, BGLU47
